Reaction: O2 + 2 Deisopropylatrazine <-> 2 Acetaldehyde + 2 Deisopropyldeethylatrazine (SABIO-RK)
Pathways: Atrazine degradation; Microbial metabolism in diverse environments
KEGG Reaction: R05567